NCKAP5L
Type: protein
Organism: Homo sapiens
Identifier: Q9HCH0
Protein name: Nck-associated protein 5-like

Curated causal relations that act on it:
- CDK1 (Cyclin-dependent kinase 1) down-regulates the activity of NCKAP5L by phosphorylation.
  Evidence (PMID 26549230; Homo sapiens): Inhibiting Cdk1 with purvalanol A in nocodazole arrested cells increased fluorescent intensity of Cep169 at centrosomes relative to the value at the cytosol (2.36 +/- 0.12), while control cells indicated 1.13 +/- 0.03. Taken together, these results suggest that the Cdk1-dependent phosphorylation of Cep169 mediates the dissociation from centrosomes during mitosis.